tgf beta signaling pathway
Signed pathway graph from BioCarta. Organism: Homo sapiens.

SMAD7 inhibits (-) SMAD3
TGF-beta/TGF-beta R1 is a complex of TGF-beta, TGFBR1
TGF-beta/TGF-beta-R1/TGF-beta-R2 is a complex of TGF-beta/TGF-beta R1, TGFBR2
TGF-beta/TGF-beta/TGF-beta-R1/TGF-beta-R1/TGF-beta-R2/TGF-beta-R2 is a complex of TGF-beta/TGF-beta-R1/TGF-beta-R2
TGF-beta/TGF-beta/TGF-beta-R1/TGF-beta-R1/TGF-beta-R2/TGF-beta-R2 activates or gives rise to (+) SMAD3
SMAD2 is released or formed from SMAD7, TGF-beta/TGF-beta/TGF-beta-R1/TGF-beta-R1/TGF-beta-R2/TGF-beta-R2, SMAD2/SARA
SMAD2 activates or gives rise to (+) SMAD2
TAB1/TAK1 is a complex of TGF-beta/TGF-beta/TGF-beta-R1/TGF-beta-R1/TGF-beta-R2/TGF-beta-R2, NR2C2, MAP3K7IP1
TAB1/TAK1 activates or gives rise to (+) MAP2K1
MAP2K1 activates or gives rise to (+) MAPK3
SMAD4 is released or formed from SMAD4/SNON
SMAD2/SMAD2/SMAD4 is a complex of SMAD4, SMAD2
SMAD2/SMAD2/SMAD4 activates or gives rise to (+) SMAD2/SMAD2/SMAD4
SMAD2/SMAD2/SMAD4/p300/CBP is a complex of p300/CBP, SMAD2/SMAD2/SMAD4
SMAD2/SMAD2/SMAD4/p300/CBP activates transcription of (+) SKIL
SMAD4/SNON is a complex of SKIL, SMAD4
PROC is released or formed from SMAD4/SNON
CDH1 is released or formed from SMAD4/SNON
SMAD3 is released or formed from CDH1/APC/SMAD3, SMAD4/SNON
SMAD3 activates or gives rise to (+) SMAD3
SMAD3/SMAD4 is a complex of SMAD4, SMAD3
SMAD3/SMAD4/p300/CBP is a complex of p300/CBP, SMAD3/SMAD4
CDH1/APC/SMAD3 is a complex of PROC, CDH1, SMAD3
CDH1/APC/SMAD3 activates or gives rise to (+) CDH1/APC/SMAD3

Genes (14): APC, CDH1, MAP2K1, MAPK3, NR2C2, PROC, SKIL, SMAD2, SMAD3, SMAD4, SMAD7, TAB1, TGFBR1, TGFBR2